Regulon: CzrA regulon
Species: Bacillus amyloliquefaciens FZB42
Database: RegPrecise 3
Biological process: Zinc resistance; Nickel resistance; Copper resistance; Cobalt resistance; Cadmium resistance
Effector: Zinc ion, (Zn2+); Silver ion, (Ag+); Nickel ion, (Ni2+); Copper ion, (Cu2+); Cobalt ion, (Co2+); Cadmium, ion (Cd2+)
Regulator family: ArsR
Regulator locus tag: RBAM_018890
Regulog: CzrA - Bacillales
Regulator type: Transcription factor
Regulation mode: repressor
Size: 3 genes in 2 operons
Method: comparative genomics reconstruction; positions are relative to the first gene's start codon

Regulated operons:
- czcD-czcO. Site: TATATGAGCACATAATCATATA at -106 (score 6.9). Genes: czcD (RBAM_005600): Cation diffusion facilitator family transporter; czcO (RBAM_005610): CzcD accessory protein (oxidoreductase).
- czcD. Site: TATATGAGTATATGTTCATATA at -87 (score 7.3). Genes: czcD (RBAM_030670): Cation diffusion facilitator family transporter.
